MNXR193296: beta-ketoacyl-[acyl-carrier-protein] synthase II

Reaction: a 5-methylhexanoyl-[acp] (MNXM1133909) + H(+) (MNXM1) + a malonyl-[acp] (MNXM731939) = a 7-methyl-3-oxooctanoyl-[acp] (MNXM1133924) + CO2 (MNXM13) + a soluble [acyl-carrier protein] (MNXM740695)
Mass and charge balanced.
Compounds:
- a 5-methylhexanoyl-[acp] (MNXM1133909; metacycM:5-Methylhexanoyl-ACP), C21H37N3O9PS*2, charge -1, SMILES [*]N[C@@H](COP(=O)([O-])OCC(C)(C)[C@@H](O)C(=O)NCCC(=O)NCCSC(=O)CCCC(C)C)C([*])=O
- H(+) (MNXM1; mnx:PROTON), H, charge 1, SMILES [H+]
- a malonyl-[acp] (MNXM731939; metacycM:MALONYL-ACP), C17H26N3O11PS*2, charge -2, SMILES [*]N[C@@H](COP(=O)([O-])OCC(C)(C)[C@@H](O)C(=O)NCCC(=O)NCCSC(=O)CC(=O)[O-])C([*])=O
- a 7-methyl-3-oxooctanoyl-[acp] (MNXM1133924; metacycM:7-Methyl-3-Oxooctanoyl-ACP), C23H39N3O10PS*2, charge -1, SMILES [*]N[C@@H](COP(=O)([O-])OCC(C)(C)[C@@H](O)C(=O)NCCC(=O)NCCSC(=O)CC(=O)CCCC(C)C)C([*])=O
- CO2 (MNXM13; chebi:16526), CO2, charge 0, SMILES O=C=O
- a soluble [acyl-carrier protein] (MNXM740695; metacycM:ACP), C14H25N3O8PS*2, charge -1, SMILES [*]N[C@@H](COP(=O)([O-])OCC(C)(C)[C@@H](O)C(=O)NCCC(=O)NCCS)C([*])=O
EC numbers: 2.3.1.179 (beta-ketoacyl-[acyl-carrier-protein] synthase II)

The same reaction in each source database:
- MetaCyc RXN-21649: a 5-methylhexanoyl-[acp] + a malonyl-[acp] + H+ => a 7-methyl-3-oxooctanoyl-[acp] + CO2 + a soluble [acyl-carrier protein]
